AGER: pathway-derived functional interactions
Reactome functional interaction network. Organism: Homo sapiens.

- AGER acts on [activation] NFKB1, NFKB2, RELA.
- AGER is acted on by [expression control] EP300, USF1.
- AGER is functionally linked, without direction, to [same complex, shared input] APP, HMGB1, ITGAM, ITGB2, MAPK1, MAPK3, S100A12, S100B, SAA1.